Caption: A,Data based on site and core laboratory test readings. B, Average pathway probabilities as observed in PROMISE vs as model simulated, in which patients underwent pathways according to their risk score, ie, if patient is at lower risk, then there is a higher probability that the given patient will be tested with exercise treadmill test (ETT). An invasive coronary angiography (ICA) finding of severely abnormal indicated coronary artery disease (CAD) with at least 70% stenosis; mildly abnormal, nonobstructive CAD with 1% to 70% stenosis; normal, no stenosis. CTA, single photon emission computed tomography (SPECT), stress echocardiography findings (STECHO), and ETT are defined in eTable 2 in the . CABG indicates coronary artery bypass grafting; LM, left main disease; OMT, optimal medical treatment; PCI, percutaneous coronary intervention; PROMISE, Prospective Multicenter Imaging Study for Evaluation of Chest Pain; and VD, vessel disease.
Paper: Cost-effectiveness Analysis of Anatomic vs Functional Index Testing in Patients With Low-Risk Stable Chest Pain. Júlia Karády, et al. JAMA Netw Open. 2020 Dec;3(12):e2028312. PMC7737090, F2
Pathway figure: Comparison of Observed vs Simulated Rate of Testing and Test Findings for Coronary Computed Tomography Angiography (CTA) Strategy and Test Distribution and Findings for Functional Strategy
